Caption: Schematic representation of energy metabolism of glycosome and its connection with mitochondrion. Data represent subcellular localization of G3PDHs in T. brucei and their involvement in biochemical pathways. Thin black arrows represent glucose degradation common for both PF and BF. Bold black arrows represent a G3P:dihydroxyacetone phosphate shuttle and its integration into the glycosomal redox balance in BF. Gray dotted arrows represent a redox balancing pathway specific for PF. G3PDH is a glycosomal NAD-dependent isoform; mtG3PDH is the mitochondrial FAD-dependent isoform that constitutes the shuttle. putG3PDH represents the second FAD-dependent isoform with an unknown role in cellular metabolism (see the text). Boxes represent enzymes: GAPDH, glycosomal glyceraldehyde-3-phosphate dehydrogenase; FoF1, mitochondrial complex V/ATPase; TAO, trypanosomal alternative oxidase. Q in an oval represents coenzyme Q/ubiquinol. Abbreviations represent metabolic intermediates: 1,3BPGA, 1,3-bisphosphoglycerate; DHAP, dihydroxyacetone phosphate; FBP, fructose bisphosphate; FUM, fumarate; GAP, glyceraldehyde-3-phosphate; G3P, glycerol-3-phosphate; MAL, malate; OAA, oxaloacetate; PEP, phosphoenolpyruvate. ?, a place of reaction is not certain, i.e., glycosome versus cytosol for fumarase and intermembrane space-facing versus cytosol-facing for putG3PDH.
Paper: Characterization of Two Mitochondrial Flavin Adenine Dinucleotide-Dependent Glycerol-3-Phosphate Dehydrogenases in Trypanosoma brucei. Ingrid Škodová, et al. Eukaryot Cell. 2013 Dec;12(12):1664-1673. PMC3889563, F5
Pathway figure: Schematic representation of energy metabolism of glycosome and its connection with mitochondrion
